Pivotal role of DNA methyltransferase in DNA methylation and HCC progression
Comprehensive review and updated analysis of DNA methylation in hepatocellular carcinoma: From basic research to clinical application. Lin Su, et al. Clin Transl Med. 2024 Nov;14(11). PMC11513202, F7

The pivotal role of DNA methyltransferase in DNA methylation and HCC progression. First, osteopontin increases the expression of DNMT1 in HCC stem cells, then induces the DNA methylation of RASSF1A, GATA4 and cyclin‐dependent kinase‐like 2 (CDKL2) gene promoters and decreases their protein expressions to activate HCC tumour stem cells. Besides, under the influence of the hepatocyte growth factor (HGF)/c‐Met axis, upregulated DNMT1 expression leads to DNA hypermethylation of tumour suppressor genes myocardin (MYOCD), pannexin 2 (PANX2) and LIM homeobox 9 (LHX9), decreasing related protein expression and promoting the malignant progression of HCC. Reactive oxygen species (ROS)‐induced high expression of Snail via activation of the PI3K/AKT/GSK3β pathway also contributes to the methylation of E‐cadherin promoters by recruiting DNMT1, which lowers E‐cadherin expression and ultimately increases invasion and metastasis of HCC. Meanwhile, zeste homolog 2 (EZH2) recruits DNMT1 to miR‐16‐5p DNA promoter, inhibiting the transcription of miR‐16‐5p through DNA methylation, thereby regulating HCC progression. mTOR signalling activation also promotes DNA methylation by inducing DNMT1 translation, contributing to the malignant development of HCC. At last, the HBV‐X protein can induce methylation of CpG island in the MAT1 promoter, promote the transcription of the MAT1 gene by recruiting DNMT3a and DNMT3b, then interfering with the DNA binding of p53 in a specific DNA region and inhibiting p53 transcription. Subsequently, MAT1 significantly promotes the malignant progression of HCC. These studies demonstrate that DNA methyltransferase directly affects the DNA methylation level of various essential genes, thereby contributing to the rapid progression of HCC

Automatic matches of the figure's words to Homo sapiens gene names (unchecked): MTOR, CDH1, HGF, MYOCD, PANX2, LHX9, EZH2, DNMT1, RASSF1, GATA4, CDKL2, MTA1, DNMT3A, DNMT3B
